ZNF503: pathway-derived functional interactions
Reactome functional interaction network. Organism: Homo sapiens.

- ZNF503 is acted on by [expression control] CTBP2, TCF7L2.